Reaction: L-gulono-1,4-lactone = L-gulopyranose
Not balanced or not checked.
Compounds:
- L-gulono-1,4-lactone (MNXM1105120; chebi:17587), C6H10O6, charge 0, SMILES O=C1O[C@H]([C@@H](O)CO)[C@H](O)[C@@H]1O
- L-gulopyranose (MNXM735566; chebi:37704), C6H12O6, charge 0, SMILES OC[C@@H]1OC(O)[C@@H](O)[C@@H](O)[C@@H]1O

The same reaction in each source database:
- ModelSEED: L-Gulose = 2 H+ + L-Gulonolactone

Names: RXN4FS-10.c

Source identifiers: ModelSEED rxn26757
MetaNetX MNXR177885
